BioModels BIOMD0000000610: PetelenzKuehn_osmoadaptation_gpd1D

Organism: Saccharomyces cerevisiae
Publication: PMID 23762021
Annotated as: GO:0071470

Petelenz-kurdzeil2013 - Osmo adaptation gpd1D
This model is described in the article:
Quantitative analysis of glycerol accumulation, glycolysis and growth under hyper osmotic stress.
Petelenz-Kurdziel E, Kuehn C, Nordlander B, Klein D, Hong KK, Jacobson T, Dahl P, Schaber J, Nielsen J, Hohmann S, Klipp E.
PLoS Comput. Biol. 2013; 9(6): e1003084
Abstract:
We provide an integrated dynamic view on a eukaryotic osmolyte system, linking signaling with regulation of gene expression, metabolic control and growth. Adaptation to osmotic changes enables cells to adjust cellular activity and turgor pressure to an altered environment. The yeast Saccharomyces cerevisiae adapts to hyperosmotic stress by activating the HOG signaling cascade, which controls glycerol accumulation. The Hog1 kinase stimulates transcription of genes encoding enzymes required for glycerol production (Gpd1, Gpp2) and glycerol import (Stl1) and activates a regulatory enzyme in glycolysis (Pfk26/27). In addition, glycerol outflow is prevented by closure of the Fps1 glycerol facilitator. In order to better understand the contributions to glycerol accumulation of these different mechanisms and how redox and energy metabolism as well as biomass production are maintained under such conditions we collected an extensive dataset. Over a period of 180 min after hyperosmotic shock we monitored in wild type and different mutant cells the concentrations of key metabolites and proteins relevant for osmoadaptation. The dataset was used to parameterize an ODE model that reproduces the generated data very well. A detailed computational analysis using time-dependent response coefficients showed that Pfk26/27 contributes to rerouting glycolytic flux towards lower glycolysis. The transient growth arrest following hyperosmotic shock further adds to redirecting almost all glycolytic flux from biomass towards glycerol production. Osmoadaptation is robust to loss of individual adaptation pathways because of the existence and upregulation of alternative routes of glycerol accumulation. For instance, the Stl1 glycerol importer contributes to glycerol accumulation in a mutant with diminished glycerol production capacity. In addition, our observations suggest a role for trehalose accumulation in osmoadaptation and that Hog1 probably directly contributes to the regulation of the Fps1 glycerol facilitator. Taken together, we elucidated how different metabolic adaptation mechanisms cooperate and provide hypotheses for further experimental studies.

Compartments: intra (size 0.00025) GO:0005737, GO:0044424; extra (size 0.5) GO:0005576

Species
- glycerol_i [intra]: initial 0.112096; CHEBI:17754; GO:0005622
- cin [intra]: initial 0.651922; CHEBI:25728; GO:0005622
- glucose_i [intra]: initial 2.77983; CHEBI:17234; GO:0005622
- G6P [intra]: initial 1.37587; CHEBI:17665; GO:0005622
- trehalose [intra]: initial 0.00309562; CHEBI:27082; GO:0005622
- F16DP [intra]: initial 0.328796; CHEBI:16905; GO:0005622
- F26DP [intra]: initial 0.000150228; PubChem 105021; GO:0005622
- trioseP [intra]: initial 0.635777; PubChem 4643300; PubChem 729; GO:0005622
- Gpd1 [intra]: initial 0; UniProt Q00055 GPD1; GO:0005622
- pyruvate [intra]: initial 0.0113917; CHEBI:15361; GO:0005622
- acetate_i [intra]: initial 0.949708; CHEBI:30089; GO:0005622
- ethanol_i [intra]: initial 9.65129; CHEBI:16236; GO:0005622
- Hog1 [intra]: initial 0.420913; UniProt P32485 HOG1
- Hog1PP [intra]: initial 0.0178316; UniProt P32485 HOG1
- Pfk2627a [intra]: initial 0.108018; SGD S000005496; SGD S000001369
- Pfk2627i [intra]: initial 0.485158; SGD S000005496; SGD S000001369
- AOG [intra]: initial 0.000850262; GO:0045941; GO:0045893
- gpd1mRNA [intra]: initial 0; SGD S000002180
- stl1mRNA [intra]: initial 0.00418601; SGD S000002944
- Stl1 [intra]: initial 0.000125486; UniProt P39932 STL1
- AOGi [intra]: initial 0.0168496; GO:0045941; GO:0045893
- Fps1r [intra]: initial 2.43688; UniProt P23900 FPS1
- biomass [intra]: initial 4.23631
- cellvol [intra]: initial 0.00024
- glycerol_e [extra]: initial 0.00144282; CHEBI:17754; GO:0005576
- glucose_e [extra]: initial 0.106197; CHEBI:17234; GO:0005576
- acetate_e [extra]: initial 0.0032412; CHEBI:30089; GO:0005576
- ethanol_e [extra]: initial 0.0293241; CHEBI:16236; GO:0005576
- trehalose_e [extra]: initial 0.000163972; CHEBI:27082; GO:0005576

Reactions
1. v1: glucose_e [extra] => glucose_i [intra]
   rate = Henri_Michaelis_Menten__irreversible__1(glucose_e, kv1_1, kv1_2)
   GO:0046323
2. v10: trehalose [intra] <=> trehalose_e [extra]
   rate = function_4_v10_1(CellSurface, kv10_1, kv10_2, trehalose, trehalose_e)
   GO:0015771
3. v10Batch: (nothing) => trehalose_e [extra]
   rate = extra * function_4_v10Batch_1(cellnum, initcellnum, v10speed)
   GO:0051049
4. v11: acetate_i [intra] <=> acetate_e [extra]
   rate = function_4_v11_1(CellSurface, acetate_e, acetate_i, kv11_1, kv11_2)
   GO:0006846
5. v11Batch: (nothing) => acetate_e [extra]
   rate = extra * function_4_v11Batch_1(cellnum, initcellnum, v11speed)
   GO:0051049
6. v12: ethanol_i [intra] <=> ethanol_e [extra]
   rate = function_4_v12_1(CellSurface, ethanol_e, ethanol_i, kv12_1, kv12_2)
   GO:0005215
7. v12Batch: (nothing) => ethanol_e [extra]
   rate = extra * function_4_v12Batch_1(cellnum, initcellnum, v12speed)
   GO:0051049
8. v13a: glycerol_i [intra] <=> glycerol_e [extra]
   modifier: Fps1r [intra]
   rate = function_4_v13a_1(CellSurface, Fps1r, glycerol_e, glycerol_i, kDiff, kv13a_1)
   with kDiff = 1
   GO:0015793
9. v13aBatch: (nothing) => glycerol_e [extra]
   rate = extra * function_4_v13aBatch_1(cellnum, initcellnum, v13aspeed)
   GO:0051049
10. v13b: glycerol_e [extra] => glycerol_i [intra]
   modifier: Stl1 [intra] (raises the rate)
   rate = function_4_v13b_1(Stl1, glycerol_e, kv13b_1, kv13b_2)
   GO:0015793
11. v13bBatch: glycerol_e [extra] => (nothing)
   rate = extra * function_4_v13bBatch_1(cellnum, initcellnum, v13bspeed)
   GO:0051049
12. v14: G6P [intra] => biomass [intra]
   modifier: cellvol [intra]
   rate = intra * function_4_v14_1(G6P, OsmoE, cellvol, kv14_1, kv14_2, kv14_3, kv14_4, kv14_5)
   GO:0016049
13. v15f: G6P [intra] => F26DP [intra]
   modifier: Pfk2627a [intra] (raises the rate)
   rate = intra * function_4_v15f_1(G6P, Pfk2627a, kv15f_1, kv15f_2)
   GO:0003873
14. v15r: F26DP [intra] => G6P [intra]
   rate = intra * Henri_Michaelis_Menten__irreversible__2(F26DP, kv15r_1, kv15r_2)
   GO:0004331
15. v16f: Hog1 [intra] => Hog1PP [intra]
   rate = intra * function_4_v16f_1(Hog1, OsmoE, Vm, kv16f_1, kv16f_2, kv16f_3)
   GO:0016310
16. v16r: Hog1PP [intra] => Hog1 [intra]
   rate = intra * kv16r_1VARIABLE * Hog1PP
   GO:0016311
17. v17f: (nothing) => gpd1mRNA [intra]
   modifiers: Hog1PP [intra], AOG [intra]
   rate = intra * Function_for_v17f()
   GO:0006350, GO:0006351
18. v17r: gpd1mRNA [intra] => (nothing)
   rate = intra * kv17r_1 * gpd1mRNA
   GO:0006402
19. v18f: (nothing) => Gpd1 [intra]
   modifier: gpd1mRNA [intra] (raises the rate)
   rate = intra * function_4_v18f_1(gpd1mRNA, kv18f_1)
   GO:0006412
20. v18r: Gpd1 [intra] => (nothing)
   rate = intra * kv18r_1 * Gpd1
   GO:0030163
21. v19f: Pfk2627i [intra] => Pfk2627a [intra]
   modifier: Hog1PP [intra] (raises the rate)
   rate = intra * function_4_v19f_1(Hog1PP, Pfk2627i, kv19f_1)
   GO:0043085
22. v19r: Pfk2627a [intra] => Pfk2627i [intra]
   rate = intra * kv19r_1 * Pfk2627a
   GO:0043086
23. v1Batch: glucose_e [extra] => (nothing)
   rate = extra * function_4_v1Batch_1(cellnum, initcellnum, v1speed)
   GO:0051049
24. v2: glucose_i [intra] => G6P [intra]
   rate = intra * Henri_Michaelis_Menten__irreversible__3(glucose_i, kv2_1, kv2_2)
   GO:0004340
25. v20f: (nothing) => stl1mRNA [intra]
   modifier: Hog1PP [intra] (raises the rate)
   rate = intra * function_4_v20f_1(Hog1PP, kv20f_1, kv20f_2, kv20f_3, kv20f_x)
   GO:0006350, GO:0006351
26. v20r: stl1mRNA [intra] => (nothing)
   rate = intra * kv20r_1 * stl1mRNA
   GO:0006402
27. v21f: (nothing) => Stl1 [intra]
   modifier: stl1mRNA [intra] (raises the rate)
   rate = intra * function_4_v21f_1(kv21f_1, stl1mRNA)
   GO:0006412
28. v21r: Stl1 [intra] => (nothing)
   rate = intra * kv21r_1 * Stl1
   GO:0030163
29. v22: (nothing) => Fps1r [intra]
   modifier: Hog1PP [intra]
   rate = intra * function_4_v22(Fps1r, Hog1PP, Turgor, kv22_1, kv22_2, kv22_3)
   GO:0051049
30. v23f: AOGi [intra] => AOG [intra]
   rate = intra * function_4_v23f_1(AOGi, Vm, kv23f_1, kv23f_2, kv23f_3)
   GO:0043085
31. v23r: AOG [intra] => AOGi [intra]
   rate = intra * kv23r_1 * AOG
   GO:0043086
32. v3: 2 G6P [intra] <=> trehalose [intra]
   rate = intra * function_4_v3_1(G6P, kv3_1, kv3_2, kv3_3, kv3_4, trehalose)
   GO:0005992
33. v4: G6P [intra] => F16DP [intra]
   modifier: F26DP [intra] (raises the rate)
   rate = intra * function_4_v4_1(F26DP, G6P, kv4_1, kv4_2, kv4_3, kv4_4, kv4_5)
   GO:0004347, GO:0003872
34. v5: F16DP [intra] <=> 2 trioseP [intra]
   rate = intra * function_4_v5_1(F16DP, kv5_1, kv5_2, kv5_3, kv5_4, trioseP)
   GO:0004332
35. v6: trioseP [intra] => glycerol_i [intra]
   modifier: Gpd1 [intra]
   rate = intra * Function_for_v6()
   GO:0004367, GO:0043136
36. v6b: trioseP [intra] => glycerol_i [intra]
   rate = intra * function_4_v6b_1_1(kv6b_4, kv6b_5, kv6b_x, trioseP)
   GO:0006114
37. v7: trioseP [intra] => pyruvate [intra]
   rate = intra * Henri_Michaelis_Menten__irreversible__4(kv7_1, kv7_2, trioseP)
   GO:0042866
38. v8: pyruvate [intra] => acetate_i [intra]
   rate = intra * Henri_Michaelis_Menten__irreversible__5(kv8_1, kv8_2, pyruvate)
   GO:0019413
39. v9: pyruvate [intra] => ethanol_i [intra]
   rate = intra * Henri_Michaelis_Menten__irreversible__6(kv9_1, kv9_2, pyruvate)
   GO:0006115
40. vVacetate_i: acetate_i [intra] => (nothing)
   modifier: cellvol [intra]
   rate = intra * function_4_vVacetate_i_1(acetate_i, cellvol, volchangespeed)
   GO:0008361
41. vVcin: cin [intra] => (nothing)
   modifier: cellvol [intra]
   rate = intra * function_4_vVcin_1(cellvol, cin, volchangespeed)
   GO:0008361
42. vVethanol_i: ethanol_i [intra] => (nothing)
   modifier: cellvol [intra]
   rate = intra * function_4_vVethanol_i_1(cellvol, ethanol_i, volchangespeed)
   GO:0008361
43. vVF16DP: F16DP [intra] => (nothing)
   modifier: cellvol [intra]
   rate = intra * function_4_vVF16DP_1(F16DP, cellvol, volchangespeed)
   GO:0008361
44. vVG6P: G6P [intra] => (nothing)
   modifier: cellvol [intra]
   rate = intra * function_4_vVG6P_1(G6P, cellvol, volchangespeed)
   GO:0008361
45. vVgluci: glucose_i [intra] => (nothing)
   modifier: cellvol [intra]
   rate = intra * function_4_vVgluci_1(cellvol, glucose_i, volchangespeed)
   GO:0008361
46. vVGpd1: Gpd1 [intra] => (nothing)
   modifier: cellvol [intra]
   rate = intra * function_4_vVGpd1_1(Gpd1, cellvol, volchangespeed)
   GO:0008361
47. vVgpd1mRNA: gpd1mRNA [intra] => (nothing)
   modifier: cellvol [intra]
   rate = intra * function_4_vVgpd1mRNA_1(cellvol, gpd1mRNA, volchangespeed)
   GO:0008361
48. vVHog1: Hog1 [intra] => (nothing)
   modifier: cellvol [intra]
   rate = intra * function_4_vVHog1_1(Hog1, cellvol, volchangespeed)
   GO:0008361
49. vVos: (nothing) => cellvol [intra]
   modifiers: glycerol_e [extra], glycerol_i [intra], cin [intra]
   rate = intra * function_4_vVos_1(CellSurface, OsmoE, Turgor, cin, glycerol_e, glycerol_i, vV_1, vV_2, vV_R, vV_T)
   GO:0008361
50. vVPfk2627a: Pfk2627a [intra] => (nothing)
   modifier: cellvol [intra]
   rate = intra * function_4_vVPfk2627a_1(Pfk2627a, cellvol, volchangespeed)
   GO:0008361
51. vVPfk2627i: Pfk2627i [intra] => (nothing)
   modifier: cellvol [intra]
   rate = intra * function_4_vVPfk2627i_1(Pfk2627i, cellvol, volchangespeed)
   GO:0008361
52. vVpyruvate: pyruvate [intra] => (nothing)
   modifier: cellvol [intra]
   rate = intra * function_4_vVpyruvate_1(cellvol, pyruvate, volchangespeed)
   GO:0008361
53. vVStl1: Stl1 [intra] => (nothing)
   modifier: cellvol [intra]
   rate = intra * function_4_vVStl1_1(Stl1, cellvol, volchangespeed)
   GO:0008361
54. vVstl1mRNA: stl1mRNA [intra] => (nothing)
   modifier: cellvol [intra]
   rate = intra * function_4_vVstl1mRNA_1(cellvol, stl1mRNA, volchangespeed)
   GO:0008361
55. vVtrehalose: trehalose [intra] => (nothing)
   modifier: cellvol [intra]
   rate = intra * function_4_vVtrehalose_1(cellvol, trehalose, volchangespeed)
   GO:0008361
56. vVtrioseP: trioseP [intra] => (nothing)
   modifier: cellvol [intra]
   rate = intra * function_4_vVtrioseP_1(cellvol, trioseP, volchangespeed)
   GO:0008361
57. vVglyci: glycerol_i [intra] => (nothing)
   modifier: cellvol [intra]
   rate = intra * function_4_vVStl1_1_1(cellvol, glycerol_i, volchangespeed)
   GO:0008361
58. vVHog1PP: Hog1PP [intra] => (nothing)
   modifier: cellvol [intra]
   rate = intra * function_4_vVtrioseP_1_1(Hog1PP, cellvol, volchangespeed)
   GO:0008361

Rules and equations
- Vm = cellvol + 0.00024
- CellSurface = (36 * pi)^(1 / 3) * Vm^(2 / 3)
- v11speed = kv11_1 * CellSurface * (acetate_i - kv11_2 * acetate_e)
- v13aspeed = Fps1r * kv13a_1 * CellSurface * (glycerol_i - glycerol_e)
- v12speed = kv12_1 * CellSurface * (ethanol_i - kv12_2 * ethanol_e)
- v10speed = kv10_1 * CellSurface * (trehalose - kv10_2 * trehalose_e)
- input = {0 if time < t_stress; otherwise {(time - t_stress) / 5 if time < t_stress + 5; otherwise 1}}
- Turgor = {(-2.9) * (1 - (0.00025 - (Vm - 0.00025)) / (0.00025 - 0.00025 * 0.9)) if Vm > 0.00025 * 0.9 + 0.00025; otherwise 0}
- OsmoE = 0.355586 + parameter_97 * input
- volchangespeed = vV_1 * CellSurface * (Turgor - vV_2 * vV_R * vV_T * (glycerol_e + OsmoE - (glycerol_i + cin)))
- relVM = Vm / 0.00048
- OD = 2.94557e-09 * time^2 + 6.49182e-05 * time + 0.595608
- cellnum = (-6548240) * OD^2 + 30565100 * OD - 4727510
- v1speed = kv1_1 * glucose_e / (kv1_2 + glucose_e)
- v13bspeed = glycerol_e * kv13b_1 * Stl1 / (kv13b_2 + glycerol_e)
- kv16r_1VARIABLE = {0.444296 if time < 4800; otherwise 0.444296 * (time / 4800)^3}
- glycerol_measured = glycerol_i * cellvol / cellvol_init
- Hog1PP_measured = Hog1PP * cellvol / cellvol_init
- Gpd1_measured = Gpd1 * cellvol / cellvol_init
- gpd1mRNA_measured = gpd1mRNA * cellvol / cellvol_init
- glucose_measured = glucose_i * cellvol / cellvol_init
- pyruvate_measured = pyruvate * cellvol / cellvol_init
- acetate_measured = acetate_i * cellvol / cellvol_init
- ethanol_measured = ethanol_i * cellvol / cellvol_init
- trehalose_measured = trehalose * cellvol / cellvol_init
- F16DP_measured = F16DP * cellvol / cellvol_init
- stl1mRNA_measured = stl1mRNA * cellvol / cellvol_init
- trioseP_measured = trioseP * cellvol / cellvol_init

Functions
- Function_for_v17f() = 0
- function_4_v22(Fps1r, Hog1PP, Turgor, kv22_1, kv22_2, kv22_3) = kv22_1 * (-Turgor) / (kv22_3 + -Turgor) * 1.5 * (1 - Hog1PP / (Hog1PP + kv22_2)) - kv22_1 * Fps1r
- Function_for_v6() = 0
- function_4_v14_1(G6P, OsmoE, cellvol, kv14_1, kv14_2, kv14_3, kv14_4, kv14_5) = kv14_1 * cellvol^kv14_3 / (cellvol^kv14_3 + kv14_2) * (1 - OsmoE / (OsmoE + kv14_4)) * G6P / kv14_5 / (1 + G6P / kv14_5)
- function_4_v10Batch_1(cellnum, initcellnum, v10speed) = v10speed * cellnum / initcellnum - v10speed
- function_4_vVG6P_1(G6P, cellvol, volchangespeed) = G6P * volchangespeed / cellvol
- function_4_vVgluci_1(cellvol, glucose_i, volchangespeed) = glucose_i * volchangespeed / cellvol
- function_4_vVStl1_1(Stl1, cellvol, volchangespeed) = Stl1 * volchangespeed / cellvol
- function_4_v4_1(F26DP, G6P, kv4_1, kv4_2, kv4_3, kv4_4, kv4_5) = (kv4_2 * (1 - F26DP^kv4_5 / (F26DP + kv4_3)^kv4_5) + kv4_1 * F26DP^kv4_5 / (F26DP + kv4_3)^kv4_5) * (G6P / kv4_4)^2 / (1 + (G6P / kv4_4)^2)
- function_4_vVpyruvate_1(cellvol, pyruvate, volchangespeed) = pyruvate * volchangespeed / cellvol
- function_4_vVPfk2627a_1(Pfk2627a, cellvol, volchangespeed) = Pfk2627a * volchangespeed / cellvol
- function_4_vVstl1mRNA_1(cellvol, stl1mRNA, volchangespeed) = stl1mRNA * volchangespeed / cellvol
- function_4_v1Batch_1(cellnum, initcellnum, v1speed) = v1speed * cellnum / initcellnum - v1speed
- function_4_vVcin_1(cellvol, cin, volchangespeed) = cin * volchangespeed / cellvol
- function_4_vVos_1(CellSurface, OsmoE, Turgor, cin, glycerol_e, glycerol_i, vV_1, vV_2, vV_R, vV_T) = vV_1 * CellSurface * (Turgor - vV_2 * vV_R * vV_T * (glycerol_e + OsmoE - (glycerol_i + cin)))
- function_4_vVethanol_i_1(cellvol, ethanol_i, volchangespeed) = ethanol_i * volchangespeed / cellvol
- function_4_vVF16DP_1(F16DP, cellvol, volchangespeed) = F16DP * volchangespeed / cellvol
- function_4_vVtrioseP_1(cellvol, trioseP, volchangespeed) = trioseP * volchangespeed / cellvol
- function_4_vVPfk2627i_1(Pfk2627i, cellvol, volchangespeed) = Pfk2627i * volchangespeed / cellvol
- function_4_v13a_1(CellSurface, Fps1r, glycerol_e, glycerol_i, kDiff, kv13a_1) = kv13a_1 * CellSurface * Fps1r * (glycerol_i - kDiff * glycerol_e)
- function_4_v13b_1(Stl1, glycerol_e, kv13b_1, kv13b_2) = glycerol_e * kv13b_1 * Stl1 / (kv13b_2 + glycerol_e)
- function_4_v18f_1(gpd1mRNA, kv18f_1) = kv18f_1 * gpd1mRNA
- function_4_v11_1(CellSurface, acetate_e, acetate_i, kv11_1, kv11_2) = kv11_1 * CellSurface * (acetate_i - kv11_2 * acetate_e)
- function_4_v20f_1(Hog1PP, kv20f_1, kv20f_2, kv20f_3, kv20f_x) = kv20f_1 * Hog1PP^kv20f_x / (Hog1PP^kv20f_x + kv20f_2) + kv20f_3
- function_4_v16f_1(Hog1, OsmoE, Vm, kv16f_1, kv16f_2, kv16f_3) = Hog1 * kv16f_1 * OsmoE * (kv16f_2 / Vm)^kv16f_3
- function_4_v21f_1(kv21f_1, stl1mRNA) = kv21f_1 * stl1mRNA
- function_4_v23f_1(AOGi, Vm, kv23f_1, kv23f_2, kv23f_3) = AOGi * kv23f_1 * (kv23f_2 / Vm)^kv23f_3
- function_4_v3_1(G6P, kv3_1, kv3_2, kv3_3, kv3_4, trehalose) = (kv3_1 * G6P / kv3_2 - kv3_3 * trehalose / kv3_4) / (1 + G6P / kv3_2 + trehalose / kv3_4)
- function_4_v13aBatch_1(cellnum, initcellnum, v13aspeed) = v13aspeed * cellnum / initcellnum - v13aspeed
- function_4_v13bBatch_1(cellnum, initcellnum, v13bspeed) = v13bspeed * cellnum / initcellnum - v13bspeed
- function_4_v12_1(CellSurface, ethanol_e, ethanol_i, kv12_1, kv12_2) = kv12_1 * CellSurface * (ethanol_i - kv12_2 * ethanol_e)
- function_4_v5_1(F16DP, kv5_1, kv5_2, kv5_3, kv5_4, trioseP) = kv5_1 * F16DP / kv5_2 / (1 + F16DP / kv5_2) - kv5_3 * trioseP / kv5_4 / (1 + trioseP / kv5_4)
- function_4_vVGpd1_1(Gpd1, cellvol, volchangespeed) = Gpd1 * volchangespeed / cellvol
- function_4_vVtrehalose_1(cellvol, trehalose, volchangespeed) = trehalose * volchangespeed / cellvol
- function_4_vVgpd1mRNA_1(cellvol, gpd1mRNA, volchangespeed) = gpd1mRNA * volchangespeed / cellvol
- function_4_v10_1(CellSurface, kv10_1, kv10_2, trehalose, trehalose_e) = kv10_1 * CellSurface * (trehalose - kv10_2 * trehalose_e)
- function_4_v12Batch_1(cellnum, initcellnum, v12speed) = v12speed * cellnum / initcellnum - v12speed
- function_4_v11Batch_1(cellnum, initcellnum, v11speed) = v11speed * cellnum / initcellnum - v11speed
- function_4_vVHog1_1(Hog1, cellvol, volchangespeed) = Hog1 * volchangespeed / cellvol
- function_4_vVacetate_i_1(acetate_i, cellvol, volchangespeed) = acetate_i * volchangespeed / cellvol
- Henri_Michaelis_Menten__irreversible__1(glucose_e, kv1_1, kv1_2) = kv1_1 * glucose_e / (kv1_2 + glucose_e)
- function_4_v6b_1_1(kv6b_4, kv6b_5, kv6b_x, trioseP) = kv6b_x * kv6b_4 * trioseP^2 / kv6b_5 / (1 + trioseP^2 / kv6b_5)
- function_4_vVStl1_1_1(cellvol, glycerol_i, volchangespeed) = glycerol_i * volchangespeed / cellvol
- function_4_vVtrioseP_1_1(Hog1PP, cellvol, volchangespeed) = Hog1PP * volchangespeed / cellvol
- function_4_v19f_1(Hog1PP, Pfk2627i, kv19f_1) = kv19f_1 * Hog1PP * Pfk2627i
- function_4_v15f_1(G6P, Pfk2627a, kv15f_1, kv15f_2) = G6P * kv15f_1 * Pfk2627a / (kv15f_2 + G6P)
- Henri_Michaelis_Menten__irreversible__2(F26DP, kv15r_1, kv15r_2) = kv15r_1 * F26DP / (kv15r_2 + F26DP)
- Henri_Michaelis_Menten__irreversible__3(glucose_i, kv2_1, kv2_2) = kv2_1 * glucose_i / (kv2_2 + glucose_i)
- Henri_Michaelis_Menten__irreversible__4(kv7_1, kv7_2, trioseP) = kv7_1 * trioseP / (kv7_2 + trioseP)
- Henri_Michaelis_Menten__irreversible__5(kv8_1, kv8_2, pyruvate) = kv8_1 * pyruvate / (kv8_2 + pyruvate)
- Henri_Michaelis_Menten__irreversible__6(kv9_1, kv9_2, pyruvate) = kv9_1 * pyruvate / (kv9_2 + pyruvate)

Parameters
cellvol_init = 0.00024; kv19f_1 = 0.299127; kv19r_1 = 0.0605655; kv17f_1 = 0.000411446; kv17f_3 = 0.421394; kv17f_6 = 7.85767e-09; parameter_97 = 0.8; vV_1 = 3.56294e-05; vV_2 = 0.00116532; vV_R = 8.314; vV_T = 298.5; t_stress = 3600
kv1_1 = 5.05249e-06; kv1_2 = 0.899814; initcellnum = 6.95472e+06; kv2_1 = 0.00303855; kv2_2 = 0.40864; kv3_1 = 6.17387e-06; kv3_2 = 0.81114; kv3_3 = 0.000737808; kv3_4 = 0.166996; kv4_1 = 0.0628885; kv4_2 = 0.00230714; kv4_3 = 0.00171631
kv4_4 = 2.67143; kv4_5 = 0.583865; kv5_1 = 0.00383315; kv5_2 = 1.74463; kv5_3 = 0.00656128; kv5_4 = 1.13994; kv6_1 = 0.0118992; kv6_2 = 0.230864; kv6_3 = 1.76504; kv6b_1 = 0.859104; kv6b_2 = 0.0307535; kv6b_3 = 1.20045
kv6b_4 = 4.61918e-05; kv6b_5 = 0.292627; kv7_1 = 0.00983997; kv7_2 = 0.317879; kv8_1 = 0.0135676; kv8_2 = 1.50827; kv9_1 = 0.214937; kv9_2 = 0.923665; kv16f_1 = 0.156118; kv16f_2 = 0.000452424; kv16f_3 = 14.9448; kv16r_1 = 0.588072
kv15f_1 = 4.99507e-05; kv15f_2 = 6.95877; kv15r_1 = 1.84829e-07; kv15r_2 = 3.3187e-05; kv17f_2 = 0.547886; kv17f_4 = 6.86959e-10; kv17f_5 = 18.9989; kv17r_1 = 0.00151498; kv18f_1 = 0.00646553; kv18r_1 = 0.000132549; kv20f_1 = 9.81887e-05; kv20f_2 = 0.0167845
kv20f_3 = 4.05843e-06; kv20f_x = 1.55858; kv20r_1 = 0.000705933; kv21f_1 = 0.00121673; kv21r_1 = 0.000214247; kv23f_1 = 8.80535e-06; kv23f_2 = 0.00051235; kv23f_3 = 6.95727; kv23r_1 = 0.000209875; kv22_1 = 8.0075; kv22_2 = 0.0215179; kv22_3 = 0.0554729
kv14_1 = 0.808051; kv14_2 = 6.05922e-06; kv14_3 = 2.05157; kv14_4 = 0.420621; kv14_5 = 1.23049; kv10_1 = 1.83291e-07; kv10_2 = 4.26512; kv11_1 = 3.2863e-06; kv11_2 = 1.17279; kv12_1 = 1.00927e-05; kv12_2 = 0.148586; kv13a_1 = 6.28899e-06
kv13b_1 = 1.27001e-07; kv13b_2 = 3.69196e-07; kx1 = 1.97771; kx2 = 5.37171; kv22_4_Hog1A = 1.25187; v = 1; kv22_Hog1D_t = 5536; kv22_Hog1D_fT = 0.0256901; kv22_Hog1D_d = 0.000294357; v15f_v = 1; v15r_v = 1; v19r_v = 1
quantity = 0; kv6b_x = 28.5